MNXR158133: reaction in the MetaNetX namespace

Reaction: Heptadecenoic acid + 7 FAD + ATP + 8 CoA + 7 NAD(+) = 7 NADH + 7 acetyl-CoA + 7 FADH2 + diphosphate + propanoyl-CoA + AMP
Not balanced or not checked.
Compounds:
- Heptadecenoic acid (MNXM1093154; biggM:hepedecacid)
- FAD (MNXM1364149; chebi:57692), C27H33N9O15P2, charge 0, SMILES CC1=CC2=C(C=C1C)N(C[C@H](O)[C@H](O)[C@H](O)COP(=O)(O)OP(=O)(O)OC[C@H]1O[C@@H](N3C=NC4=C3N=CN=C4N)[C@H](O)[C@@H]1O)C1=NC(=O)NC(=O)C1=N2
- ATP (MNXM3; chebi:30616), C10H12N5O13P3, charge -4, SMILES NC1=NC=NC2=C1N=CN2[C@@H]1O[C@H](COP(=O)([O-])OP(=O)([O-])OP(=O)([O-])[O-])[C@@H](O)[C@H]1O
- CoA (MNXM727276; chebi:57287), C21H32N7O16P3S, charge -4, SMILES CC(C)(COP(=O)([O-])OP(=O)([O-])OC[C@H]1O[C@@H](N2C=NC3=C2N=CN=C3N)[C@H](O)[C@@H]1OP(=O)([O-])[O-])[C@@H](O)C(=O)NCCC(=O)NCCS
- NAD(+) (MNXM8; chebi:57540), C21H26N7O14P2, charge -1, SMILES NC(=O)C1=CC=C[N+]([C@@H]2O[C@H](COP(=O)([O-])OP(=O)([O-])OC[C@H]3O[C@@H](N4C=NC5=C4N=CN=C5N)[C@H](O)[C@@H]3O)[C@@H](O)[C@H]2O)=C1
- NADH (MNXM10; chebi:57945), C21H27N7O14P2, charge -2, SMILES NC(=O)C1=CN([C@@H]2O[C@H](COP(=O)([O-])OP(=O)([O-])OC[C@H]3O[C@@H](N4C=NC5=C4N=CN=C5N)[C@H](O)[C@@H]3O)[C@@H](O)[C@H]2O)C=CC1
- acetyl-CoA (MNXM1104266; chebi:57288), C23H34N7O17P3S, charge -4, SMILES CC(=O)SCCNC(=O)CCNC(=O)[C@H](O)C(C)(C)COP(=O)([O-])OP(=O)([O-])OC[C@H]1O[C@@H](N2C=NC3=C2N=CN=C3N)[C@H](O)[C@@H]1OP(=O)([O-])[O-]
- FADH2 (MNXM1105762; chebi:58307), C27H33N9O15P2, charge -2, SMILES CC1=CC2=C(C=C1C)N(C[C@H](O)[C@H](O)[C@H](O)COP(=O)([O-])OP(=O)([O-])OC[C@H]1O[C@@H](N3C=NC4=C3N=CN=C4N)[C@H](O)[C@@H]1O)C1=C(N2)C(=O)NC(=O)N1
- diphosphate (MNXM11; chebi:33019), HO7P2, charge -3, SMILES [H]OP(=O)([O-])OP(=O)([O-])[O-]
- propanoyl-CoA (MNXM1364266; chebi:57392), C24H36N7O17P3S, charge -4, SMILES CCC(=O)SCCNC(=O)CCNC(=O)[C@H](O)C(C)(C)COP(=O)([O-])OP(=O)([O-])OC[C@H]1O[C@@H](N2C=NC3=C2N=CN=C3N)[C@H](O)[C@@H]1OP(=O)([O-])[O-]
- AMP (MNXM728294; chebi:456215), C10H12N5O7P, charge -2, SMILES NC1=NC=NC2=C1N=CN2[C@@H]1O[C@H](COP(=O)([O-])[O-])[C@@H](O)[C@H]1O

The same reaction in each source database:
- BiGG HEPEDECACID: 7 Acetyl-CoA + AMP C10H12N5O7P + 7 Flavin adenine dinucleotide reduced + 7 Nicotinamide adenine dinucleotide - reduced + Propanoyl-CoA + Diphosphate = ATP C10H12N5O13P3 + 8 Coenzyme A + 7 Flavin adenine dinucleotide oxidized + 7 Nicotinamide adenine dinucleotide + Heptadecenoic acid
